Text mining of the figure suggests these Homo sapiens genes: AKAP6, ALDH7A1, PDE2A, PDE9A, PDE10A, PDE11A, PDE1A, PDE1B, PDE1C, PDE3A, PDE3B, PDE4A, PDE4B, PDE4C, PDE4D, PDE6A, PDE6B, PDE6C, PDE7A, PDE7B, PDE8A, PDE8B, PTPA, PRKAR1A, PRKAR1B, PRKAR2A, PRKAR2B, PRKACA, PRKACB, PRKACG, ADRB2, NR1H4, BFAR

Caption: Summary of the role of muscle-specific A-kinase anchoring protein (mAKAP) polymorphisms in the cAMP/PKA signaling pathway. A: the S1653R single-nucleotide polymorphism, named here as a mAKAP-phosphodiesterase (PDE) mutant, showed lower cAMP levels coupled with higher PDE4D3 binding at baseline. These changes might be the possible reasons for lower PKA activity. When stimulated, along with lower PDE4D3 binding, cAMP levels and PKA activity were found to be abruptly higher. B: E2124G, named here as a mAKAP-PKA mutant, showed lower PKA binding at baseline with no changes in cAMP levels and PKA activity. After stimulation, coupled with significantly higher PKA binding and abrupt cAMP increase, PKA activity was found to be significantly higher. PP2A, protein phosphatase 2A.
Paper: Human muscle-specific A-kinase anchoring protein polymorphisms modulate the susceptibility to cardiovascular diseases by altering cAMP/PKA signaling. Santosh V. Suryavanshi, et al. Am J Physiol Heart Circ Physiol. 2018 Jul 1;315(1):H109-H121. PMC6087776, F8
Pathway figure: Summary of the role of muscle-specific A-kinase anchoring protein (mAKAP) polymorphisms in the cAMP/PKA signaling pathway
